PI3K/AKT/GSK3/mTOR signaling
Roles for PI3K/AKT/PTEN Pathway in Cell Signaling of Nonalcoholic Fatty Liver Disease. Satoru Matsuda, et al. ISRN Endocrinol. 2013;2013:472432. PMC3570922, F1

Schematic representation of PI3K/AKT/GSK3/mTOR signaling. Examples of molecules known to act on the regulatory pathways are shown. Note that some critical pathways have been omitted for clarity.

Text mining of the figure suggests these Homo sapiens genes: PTEN, MTOR, CTNNB1
